Organism: Homo sapiens
Type: enzyme
EC: 2.7.3.2
Location: Peripheral membrane protein; Mitochondrion inner membrane; Intermembrane side
General function: Involved in kinase activity
Specific function: Reversibly catalyzes the transfer of phosphate between ATP and various phosphogens (e.g. creatine phosphate). Creatine kinase isoenzymes play a central role in energy transduction in tissues with large, fluctuating energy demands, such as skeletal muscle, heart, brain and spermatozoa.
Domains: ATP-gua_Ptrans (PF00217), ATP-gua_PtransN (PF02807)

## Reactions
reaction R01881 (experimental data)

## Associated metabolites
Creatine (PMID 17139284, 17016423, 11538605, 2394753, 8662608, 1731757); Adenosine triphosphate; ADP; Phosphocreatine

## Pathways
Arginine and proline metabolism (map00330)

## Gene Ontology
Biological process: creatine metabolic process; cellular nitrogen compound metabolic process
Cellular component: mitochondrial inner membrane
Function: kinase activity; transferase activity, transferring phosphorus-containing groups; transferase activity; catalytic activity
Molecular function: ATP binding; creatine kinase activity

## References
PMID 14702039, PMID 15489334, PMID 18083107, PMID 19534553, PMID 2914937, PMID 10737943

Protein: Creatine kinase U-type, mitochondrial (gene CKMT1A, UniProt P12532, HMDBP00721, locus 15q15); also called Acidic-type mitochondrial creatine kinase, Mia-CK, U-MtCK, Ubiquitous mitochondrial creatine kinase